Compound: Chlorbufam
KEGG compound C19060

[Properties]
  Formula: C11H10ClNO2
  Exact mass: 223.04
  Mol weight: 223.6556

[Classification]
  Pesticides > Obsolete pesticides > Herbicides > Carbanilate herbicides

[Cross-references]
  CAS: 1967-16-4
  PubChem: 124489732
  ChEBI: 82186
